Avizafone
KEGG compound C11725
Also called: LDZ

[Properties]
- Formula: C22H27ClN4O3
- Exact mass: 430.1772
- Mol weight: 430.93

[Cross-references]
- CAS: 65617-86-9
- PubChem: 13890
- ChEBI: 2940
- J-GLOBAL: J561.824J
